Detoxification of malyl-CoA by CLYBL (Human).
GO-CAM causal activity model. Organism: Homo sapiens.
Gene products: CLYBL, OGDH, SUCLA2, SUCLG1

Activities:
1. carboxy-lyase activity, enabled by OGDH [sequence similarity: GO_REF:0000024]
   L-4-hydroxy-2-oxoglutarate(2-) + coenzyme A(4-) => (3S)-3-carboxy-3-hydroxypropanoyl-CoA(5-) + carbon dioxide [GO_REF:0000024]
   occurs in: mitochondrion [PMID 29211711]
   part of: 2-oxoglutarate metabolic process [PMID 24495017]
2. acid-thiol ligase activity, enabled by catalytic complex (made of SUCLA2, SUCLG1) [direct assay: PMID 40108300]
   (S)-malate(2-) + coenzyme A(4-) => (3S)-3-carboxy-3-hydroxypropanoyl-CoA(5-) [PMID 40108300]
   occurs in: mitochondrion [PMID 15877282]
   part of: malate metabolic process [PMID 40108300]
3. acyl-CoA hydrolase activity, enabled by CLYBL [direct assay: PMID 40108300]
   (3S)-3-carboxy-3-hydroxypropanoyl-CoA(5-) => acetyl-CoA(4-) + (S)-malate(2-) [PMID 29056341, PMID 40108300]
   occurs in: mitochondrion [PMID 24334609]
   part of: toxic metabolite repair [PMID 40108300]